Ly6i (MGI:MGI:1888480)
Organism: Mus musculus
Type: Gene Ontology causal activity model

Other statements:
- Ly6i (located in plasma membrane) [author statement supported by traceable reference: PMID 10807778]